2,2-dichloro-1-(triphenylphosphonio)vinyl formamide perchlorate
organism not stated, Comparative Toxicogenomics Database, MeSH C513867

2,2-dichloro-1-(triphenylphosphonio)vinyl formamide perchlorate affects the localization of protein:
- CCR5 (PMID 16920949)

2,2-dichloro-1-(triphenylphosphonio)vinyl formamide perchlorate results in decreased expression of protein:
- CCR5 (PMID 16920949)

Interactions in context:
- 2,2-dichloro-1-(triphenylphosphonio)vinyl formamide perchlorate binds to and results in increased activity of CCR5 protein (PMID 16920949)
- Ancriviroc inhibits the reaction [2,2-dichloro-1-(triphenylphosphonio)vinyl formamide perchlorate affects the localization of CCR5 protein] (PMID 16920949)
- Ancriviroc inhibits the reaction [2,2-dichloro-1-(triphenylphosphonio)vinyl formamide perchlorate results in decreased expression of CCR5 protein] (PMID 16920949)
